# EIF2B3
Type: protein
Organism: Homo sapiens
Identifier: Q9NR50
Protein name: Translation initiation factor eIF2B subunit gamma

Curated causal relations that act on it:
1. GSK3B (Glycogen synthase kinase-3 beta) down-regulates EIF2B3 by binding.
  Evidence (PMID 21798082; Homo sapiens): Akt also promotes protein synthesis by phosphorylating and inactivating gsk3b, thus releasing the gsk3b-dependent inhibition of the eukariotic translation initiation factor 2b (eif2b).